Reaction class: C1b-C2b:*-*:C5a+C6a-C2c+C4a; C5a-C2c:*-*:C1b+C2b+O5a-C2b+C2b+O1a; C6a-C4a:O6a-*:C1b+O6a-C2b+O4a
KEGG reaction class RC02451 (atom-type changes at the reaction centre, the different atoms and the matched atoms)

## Substrate-product pairs
2-Maleylacetate / cis,cis-4-Hydroxymuconic semialdehyde

## Reactions
cis,cis-4-Hydroxymuconic semialdehyde + NAD+ + H2O <=> 2-Maleylacetate + NADH + H+ (R05236)

## Pathways
Chlorocyclohexane and chlorobenzene degradation (rn00361)
Microbial metabolism in diverse environments (rn01120)
